Escherichia coli str. B substr. BL21(DE3) (BioModels MODEL2408040002): Exchange and demand reactions
Organism: Escherichia coli
347 reactions.

Boundary reactions, extracellular space, leaves the system: N-Acetyl-D-glucosamine; Cellobiose; Choline; Adenine; 4-Aminobutanoate; Acetate; 2-Oxoglutarate; L-Alanine; L-Arginine; L-Aspartate; Cytidine; Deoxycytidine; Fumarate; L-Glutamate; Guanine; L-Methionine; L-Methionine Sulfoxide; L-Carnitine; D-Gluconate; L-Glutamine; Glycerol; D-Mannose; D-Ribose; D-Sorbitol; Uracil; L-Valine; Xanthine; Hypoxanthine; L-Isoleucine; L-Lactate; L-Leucine; Nitrate; Ornithine; L-Proline; Pyruvate; Succinate; Thymidine; L-Tyrosine; Biotin; Putrescine; Spermidine; Thymine; Xanthosine; Allantoin; Deoxyguanosine; L-Arabinose; D-Fructose; D-Galactose; D-Xylose; Deoxyuridine; Formate; Glycine; Hydrogen; L-Lysine; L-Serine; Thiamin; L-Tryptophan; Deoxyinosine; FMN; Oxidized glutathione; Acetaldehyde; Melibiose; Sucrose; Trehalose; Trimethylamine N-oxide; Meso-2,6-Diaminoheptanedioate; N-Acetylneuraminate; AMP; Dihydroxyacetone; L-Fucose; D-Glyceraldehyde; L-Rhamnose; Tetradecanoate (n-C14:0); Glycolate; D-Glucose 6-phosphate; 2-Dehydro-3-deoxy-D-gluconate; D-Galactarate; L-Idonate; Indole; 3-hydroxycinnamic acid; N-Acetyl-D-mannosamine; D-Galacturonate; Butyrate (n-C4:0); Cob(I)alamin; Gamma-butyrobetaine; Trimethylamine; Maltotriose; Hexadecenoate (n-C16:1); NMN; Urea; D-Fructose 6-phosphate; D-Lactate; Tetradecenoate (n-C14:1); Hydrogen sulfide; Reduced glutathione; D-Methionine; L-tartrate; Taurine; Maltopentaose; D-Glucuronate; S-Methyl-L-methionine; Acetoacetate; Adenosine; Inosine; Glycerol 3-phosphate; Lactose; Nicotinate; Octadecanoate (n-C18:0); Deoxyadenosine; D-Serine; D-Glucosamine 6-phosphate; 1,5-Diaminopentane; Octadecenoate (n-C18:1); Cyanate; D-Galactonate; Glycine betaine; Sulfite; L-Ascorbate; Beta-Alanine; Agmatine; Myo-Inositol hexakisphosphate; Phosphonate; Hexanoate (n-C6:0); L-Lyxose; N-Acetylmuramate; Decanoate (n-C10:0); D-Allose; Octanoate (n-C8:0); L-Xylulose; GDP; GTP; D-Fructuronate; Methane; Flavin adenine dinucleotide oxidized; Fe(III)dicitrate; Fe(III)hydroxamate; Ferrichrome; Fe-enterobactin; Generic ferrioxamine-Fe-III; Cobinamide; Aerobactin; Coprogen; Adenosylcobalamin; Propionate (n-C3:0); Nitric oxide; Methanol; Protoheme; D-Malate; Methanesulfonate; 2',3'-Cyclic AMP.
Boundary reactions, extracellular space, leaves the system: 2',3'-Cyclic GMP; 2',3'-Cyclic UMP; 3 AMP; Guanosine 3 phosphate; 3 UMP; (R)-Glycerate; Mercury charged 2; Sulfoacetate; Butanesulfonate; Ethanesulfonate; Tyramine; IMP; Cadmium; Fe(III)hydoxamate, unloaded; 2,3-diaminopropionate; Enterochelin; Ferrichrome minus Fe(III); Cys Gly; N,N'-diacetylchitobiose; GMP; Hydrogen peroxide; UMP; Pyridoxamine; Ethanolamine; Fructoselysine; Phosphoethanolamine KDO(2)-lipid (A); D-Alanine; Hexadecanoate (n-C16:0); D-Glucarate; D-Mannitol; L-Asparagine; L-Malate; Nitrite; Dodecanoate (n-C12:0); Alpha-D-Ribose 5-phosphate; Glycerol 2-phosphate; Maltose; (R)-Pantothenate; Citrate; D-Glucosamine; Myo-Inositol; L-Phenylalanine; L-Threonine; Uridine; Hepta-acylated KDO(2)-lipid (A); CMP; Maltohexaose; Cytosine; Ethanol; L-Histidine; Dimethyl sulfoxide; (S)-Propane-1,2-diol; Phenylpropanoate; N-Acetyl-D-glucosamine 1-phosphate; Galactitol; D-Glucuronate 1-phosphate; L-Threonine O-3-phosphate; Pyridoxine; L-Cysteine; Guanosine; Orotate; Beta D-Galactose; DUMP; Superoxide anion; Alpha-D-Galactose 1-phosphate; DCMP; 2',3'-Cyclic CMP; 3 CMP; Shikimate; Silver; D-Cysteine; O-Acetyl-L-serine; Cu+; Aerobactin minus Fe3; Dopamine; L-Homoserine; L-alanine-D-glutamate-meso-2,6-diaminoheptanedioate-D-alanine; L-alanine-D-glutamate-meso-2,6-diaminoheptanedioate; N-Acetyl-D-glucosamine(anhydrous)N-Acetylmuramic acid; Formaldehyde; Sn-Glycero-3-phosphoethanolamine; Phenylacetaldehyde; N-Acetyl-D-galactosamine; Sulfur dioxide; Dimethyl sulfide; N-Acetyl-D-galactosamine 1-phosphate; Hydrogen cyanide; Phosphotyrosine; UDP-N-acetyl-D-glucosamine; UDP-N-acetyl-D-galactosamine; UDPglucose; UDPgalactose; UDP-D-glucuronate; 1,4-alpha-D-glucan; O-Phospho-L-serine; Arsenite; Thiocyanate; Ferric 2,3-dihydroxybenzoylserine; Ferroxamine minus Fe(3); Sn-Glycero-3-phosphocholine; Glycerophosphoglycerol; Sn-Glycero-3-phospho-1-inositol; Glycerophosphoserine; Phenethylamine; 3,4-Dihydroxyphenylacetaldehyde; Xanthosine 5'-phosphate; DAMP; DIMP C10H12N4O7P; Isethionic acid; DGMP; 4-Hydroxyphenylacetaldehyde; 2(alpha-D-Mannosyl)-D-glycerate; L-methionine-R-sulfoxide; 3-(3-hydroxy-phenyl)propionate; D-Mannose 6-phosphate; Thiosulfate; Nitrous oxide; Maltotetraose; Lipoate; Pyridoxal; D-Glucose 1-phosphate; D-Alanyl-D-alanine; DTMP; L-Prolinylglycine; (R)-Propane-1,2-diol; Urate; Coprogen unloaded (no Fe(III)); D-tartrate; D-Carnitine; Psicoselysine; 5-Dehydro-D-gluconate; Propanal; L-alanine-D-glutamate; L-alanine-L-glutamate; Tetracycline; Minocycline; Doxorubicin; Fusidic acid; Chloramphenicol; Novobiocin; Rifampin; Quinate; 3-Hydroxypropanoate; 5-Methylthio-D-ribose; Arbutin; D-Xylonate; (2R,4S)-2-methyl-2,3,3,4-tetrahydroxytetrahydrofuran; 2,3-Dihydroxypropane-1-sulfonate; Cesium ion; Methylphosphonic acid.
Boundary reactions, extracellular space, leaves the system: Sulphoquinovose; 4-aminobenzoyl-glutamate; 1-O-methyl-Beta-D-glucuronate; 2 Deoxy D glucose; truncated core oligosaccharide lipid A; (O7 antigen)x4 truncated core oligosaccharide lipid A; (enterobacterial common antigen)x4 truncated core oligosaccharide lipid A; hepta-acylated truncated core oligosaccharide lipid A (E. coli); 4-Amino-4-deoxy-L-arabinose modified and truncated core oligosaccharide lipid A; Truncated core oligosaccharide lipid A diphosphate; 4-Hydroxyphenylacetate; D Arabinose; 3 Hydroxyphenylacetic acid; imperfect capsular polysaccharide; Glyoxylate.
Boundary reactions, extracellular space, both ways: Phosphate; H+; Fe3+; Manganese; CO2; Fe2+; D-Glucose; Zinc; Magnesium; Calcium; Nickel; Copper; Co2+; Selenate; H2O; Ammonium; Molybdate; Sulfate; Potassium; Sodium; O2; Chloride; Tungstate; Selenite.
Boundary reactions, cytosol, leaves the system: S-Adenosyl-4-methylthio-2-oxobutanoate; Oxamate; 5'-deoxyribose; Aminoacetaldehyde; P-Cresol; (2R,4S)-2-methyl-2,3,3,4-tetrahydroxytetrahydrofuran; Sucrose 6-phosphate.
Boundary reactions, extracellular space, closed by default: L-Galactonate.